MIBiG BGC0001311: flavecins

Organism: Ruminococcus flavefaciens FD-1 (NCBI taxon 641112)
Biosynthetic class: ribosomal, RiPP (RiPP type Lanthipeptide; peptidases RUMFLAFD1_RS0111200)
Locus: NZ_ACOK01000098.1, positions 1-15410. Evidence linking the locus to the compound: Heterologous expression
Annotation: completeness unknown, quality questionable.

Compounds
- flavecins: bioactivity: antibacterial; structure evidence: Mass spectrometry

Genes, in cluster order
- RUMFLAFD1_RS0111140 (WP_009985577.1; 63 aa, - strand): hypothetical protein
- RUMFLAFD1_RS0111145 (WP_009985579.1; 67 aa, - strand): class II lanthipeptide, LchA2/BrtA2 family
- RUMFLAFD1_RS0111150 (WP_009985580.1; 71 aa, - strand): class II lanthipeptide, LchA2/BrtA2 family
- RUMFLAFD1_RS0111155 (WP_009985581.1; 64 aa, - strand): class II lanthipeptide, LchA2/BrtA2 family
- RUMFLAFD1_RS0111160 (WP_009985583.1; 72 aa, - strand): class II lanthipeptide, LchA2/BrtA2 family
- RUMFLAFD1_RS0111165 (WP_009985584.1; 59 aa, - strand): hypothetical protein
- RUMFLAFD1_RS0111170 (WP_009985585.1; 72 aa, - strand): class II lanthipeptide, LchA2/BrtA2 family
- RUMFLAFD1_RS0111175 (WP_009985587.1; 80 aa, - strand): plantaricin C family lantibiotic
- RUMFLAFD1_RS0111180 (WP_009985588.1; 80 aa, - strand): plantaricin C family lantibiotic
- RUMFLAFD1_RS0111185 (WP_009985589.1; 80 aa, - strand): plantaricin C family lantibiotic. predicted role: biosynthetic, additional; domains mature_ha
- RUMFLAFD1_RS0111190 (WP_009985587.1; 80 aa, - strand): plantaricin C family lantibiotic
- RUMFLAFD1_RS0111195 (WP_009985591.1; 65 aa, - strand): hypothetical protein
- RUMFLAFD1_RS0111200 (WP_009985592.1; 714 aa, - strand): peptidase domain-containing ABC transporter. predicted role: transport; domains Peptidase_C39
- lanM (RUMFLAFD1_RS0111205, WP_009985593.1; 1024 aa, - strand): type 2 lanthipeptide synthetase LanM. predicted role: biosynthetic; domains DUF4135, LANC_like
- lanM (RUMFLAFD1_RS0111210, WP_009985594.1; 978 aa, - strand): type 2 lanthipeptide synthetase LanM. predicted role: biosynthetic; domains DUF4135, LANC_like
- RUMFLAFD1_RS0111215 (WP_009985595.1; 102 aa, - strand): hypothetical protein
- RUMFLAFD1_RS0111220 (WP_009985596.1; 251 aa, - strand): ABC transporter permease
- RUMFLAFD1_RS0111225 (WP_009985598.1; 248 aa, - strand): hypothetical protein
- RUMFLAFD1_RS0111230 (WP_009985599.1; 303 aa, - strand): ATP-binding cassette domain-containing protein. predicted role: transport
- RUMFLAFD1_RS22795 (WP_009985601.1; 244 aa, - strand): MBL fold metallo-hydrolase

References: PMID 27028884